Organism: Vibrio parahaemolyticus serotype O3:K6 (strain RIMD 2210633)

Sub-pathway: UMP from uracil
Step 1 of 1: Uracil phosphoribosyltransferase, gene upp (VP2284), UniProt Q87MH1, EC 2.4.2.9
  UMP + diphosphate = 5-phospho-alpha-D-ribose 1-diphosphate + uracil [RHEA:13017]
  Cofactors: Mg(2+)
  Regulation: Allosterically activated by GTP.
  Function: Catalyzes the conversion of uracil and 5-phospho-alpha-D-ribose 1-diphosphate (PRPP) to UMP and diphosphate.
  Evidence for the pathway: by sequence model

Sub-pathway: UMP from uridine
Step 1 of 1: Uridine kinase, gene udk (VP2067), UniProt Q87N09, EC 2.7.1.48
  uridine + ATP = UMP + ADP + H(+) [RHEA:16825]
  cytidine + ATP = CMP + ADP + H(+) [RHEA:24674]
  Location: Cytoplasm
  Evidence for the pathway: by sequence model

Pathway: UMP biosynthesis via salvage pathway (pyrimidine metabolism) in Vibrio parahaemolyticus serotype O3:K6 (strain RIMD 2210633).
